putrescine biosynthesis III

Organism: Mus musculus
Source: MouseCyc (gene list; steps from MetaCyc)

Identifier: PWY-46
Synonyms: ODC pathway
Pathway class: Putrescine Biosynthesis
Part of: superpathway of polyamine biosynthesis II; superpathway of polyamine biosynthesis I; superpathway of putrescine biosynthesis; superpathway of hyoscyamine and scopolamine biosynthesis
Linked pathways: putrescine -> spermidine biosynthesis I
Expected taxonomic range: Bacteria; Eukaryota
References: PMID 4873311, 7929015, 1409623, 11537482, 11535806, 4370496, 2185470, 6800359, 1939141, 11804860, 4908781, 7492339, 6421528, 3157043, 14738999

Summary (from the reference record of this pathway):
General Backround

The polyamines (the most common of which are putrescine, spermidine, and spermine) are a group of positively charged organic polycations that are involved in many biological processes, including binding to nucleic acids, stabilizing membranes, and stimulating several enzymes [PMID 3157043, 4873311, 1409623, 2185470]. While it is clear that polyamines are essential for normal cell growth, we still do not fully understand their specific molecular functions in vivo [PMID 3157043]. putrescine and spermidine are found in all life forms, and spermine is found mostly in eukaryotes.

putrescine can be formed either directly from L-ornithine by ornithine decarboxylase (ODC) (see putrescine biosynthesis III) or indirectly from L-arginine by arginine decarboxylase (ADC) (see putrescine biosynthesis I and putrescine biosynthesis II). While the ODC pathway was considered the only mammalian pathway for polyamine biosynthesis, recently the presence of the ADC pathway in mammals has been demonstrated [PMID 11804860, 14738999]. In higher plants the presence of both pathways has been known for some time [PMID 11537482]. In bacteria, both pathways are common, and are often found side by side in the same organism [PMID 3157043].

About This Pathway

In the ODC pathway putrescine is generated in a single reaction from L-ornithine by the enzyme ornithine decarboxylase. L-ornithine can be decarboxylated into putrescine for two purposes - either anabolically, for the generation of putrescine as a polyamine on its own, or as a precursor of spermidine, or catabolically, as a carbon and nitrogen source. Catabolic L-ornithine degradation is illustrated in the pathway superpathway of ornithine degradation.

Enteric bacteria possess two forms of ornithine decarboxylase, a biosynthetic (or constitutive) form (for example, ornithine decarboxylase, biosynthetic), apparently present in all strains of Escherichia coli, and a biodegradative (or inducible) form (for example, ornithine decarboxylase, degradative), which is present in only some strains of Escherichia coli [PMID 3157043, 1939141]. Other organisms, such as Pseudomonas aeruginosa appear to have only a single ornithine decarboxylase, which is regulated in a complex manner to ensure proper expression for both polyamine biosynthesis and catabolism.

Biosynthetic ornithine decarboxylase is inhibited by both putrescine and spermidine, and is activated by GTP and other nucleotides [PMID 4370496]. A synthetic compound, difluoromethylornithine, is a very potent mechanism-based (suicide) irreversible inhibitor of most ornithine decarboxylases, which has attracted much attention [PMID 6421528]. Interestingly, the Escherichia coli K-12 enzyme is completely immune to this inhibitor [PMID 6800359].

The formation of putrescine by the catalytic action of ornithine decarboxylase in Saccharomyces cerevisiae has been determined utilizing null mutants of the encoding gene (Δspe1) which are unable to grow but can be rescued by addition of polyamines to the growth medium [PMID 7929015, 7492339]. The regulation of the ornithine decarboxylase activity in yeast has been proposed to occur via an antizyme-like mechanism which controls the degradation of the enzyme [PMID 11535806].

Reactions in order:
1. H2O + L-arginine => urea + L-ornithine (EC 3.5.3.1; ARGINASE-RXN)
2. L-ornithine + H+ => putrescine + CO2 (EC 4.1.1.17; ORNDECARBOX-RXN)

Genes (7): Odc1, Oaz3, Oaz2, Oaz1, Azin1, Azin2, D12Nds11
